# phenylacetaldehyde dehydrogenase
EC 1.2.1.39
Class: Oxidoreductases > Acting on the aldehyde or oxo group of donors > With NAD+ or NADP+ as acceptor
Systematic name: phenylacetaldehyde:NAD+ oxidoreductase

[Reaction]
phenylacetaldehyde + NAD+ + H2O = phenylacetate + NADH + 2 H+

[Reactions in KEGG]
4-Hydroxyphenylacetaldehyde + NAD+ + H2O <=> 4-Hydroxyphenylacetate + NADH + H+ (R02695)
3,4-Dihydroxyphenylacetaldehyde + NAD+ + H2O <=> 3,4-Dihydroxyphenylacetate + NADH + H+ (R03300)
Phenylacetaldehyde + NAD+ + H2O <=> Phenylacetic acid + NADH + H+ (R02536)

[Substrates]
phenylacetaldehyde; NAD+; H2O

[Products]
phenylacetate; NADH; H+

[Pathways]
Tyrosine metabolism (map00350)
Phenylalanine metabolism (map00360)
Styrene degradation (map00643)
Metabolic pathways (map01100)
Microbial metabolism in diverse environments (map01120)

[Orthologs]
phenylacetaldehyde dehydrogenase (feaB, tynC, K00146): E. coli feaB

[History]
EC 1.2.1.39 created 1976

[References]
Fujioka M et al. Metabolism of phenylalanine (Achromobacter eurydice). III. Phenylacetaldehyde dehydrogenase. Methods Enzymol 17A:593-596 (1970)
